Compound: 5-Deoxy-5-aminoshikimic acid
KEGG compound C12121

[Properties]
  Formula: C7H11NO4
  Exact mass: 173.0688
  Mol weight: 173.1665

[Cross-references]
  PubChem: 14268
  ChEBI: 29490
  NIKKAJI: J2.054.722G
